An enzyme

This enzyme is Transferred to 3.1.8.2.
EC 3.8.2.1
Class: Hydrolases > Acting on halide bonds > In phosphorus-halide compounds

Comment
- Transferred entry: di-isopropyl-fluorophosphatase. Now EC 3.1.8.2, diisopropyl-fluorophosphatase

History
- EC 3.8.2.1 created 1961, modified 1976, deleted 1992
